Subunit: SMAD2
Organism: Homo sapiens

Complexes listed under this subunit:
- PIN1, SMAD2 [PDB; PDB:2lb3]
- ZFYVE9 x2, SMAD2 x2 [PDB; PDB:1dev]
- SMAD2/SMURF2: SMAD2, SMURF2 [Compleat, SIGNOR; PMID 11389444]
- SMAD2-FAST1 complex: FOXH1, SMAD2 [CORUM, Compleat; PMID 9389648]
- MAN1-SMAD2 complex: SMAD2 x3, LEMD3 x2 [CORUM, PDB; PMID 23779087; PDB:5zoj]
- SKI-SMAD2 complex: SKI, SMAD2 [CORUM, Compleat, PDB; PMID 10485843, 17283070; PDB:6zvq, PDB:5xod]
- SMAD2 homotrimer: SMAD2 x3 [ComplexPortal; PMID 12923550, 8061611, 4065410, 16322555, 14755292, 11779503; PDB:1khx]